Slc30a4 (MGI:MGI:1345282)
GO-CAM causal activity model. Organism: Mus musculus.

Annotated activities:
- Slc30a4 acts causally upstream of or within zinc export across plasma membrane (ends in mammary gland milk) [mutant phenotype: PMID 1588438]